3-hydroxyoctadecanoyl-CoA = (2E)-octadecenoyl-CoA + H2O
Rhea reaction RHEA:35347

Left side:
- 3-hydroxyoctadecanoyl-CoA [3-hydroxyoctadecanoyl-CoA(4−)]: CHEBI:71408; formula C39H66N7O18P3S, charge -4; SMILES CCCCCCCCCCCCCCCC(O)CC(=O)SCCNC(=O)CCNC(=O)[C@H](O)C(C)(C)COP(=O)([O-])OP(=O)([O-])OC[C@H]1O[C@@H](n2cnc3c(N)ncnc32)[C@H](O)[C@@H]1OP(=O)([O-])[O-]
Right side:
- (2E)-octadecenoyl-CoA [trans-2-octadecenoyl-CoA(4−)]: CHEBI:71412; formula C39H64N7O17P3S, charge -4; SMILES CCCCCCCCCCCCCCC/C=C/C(=O)SCCNC(=O)CCNC(=O)[C@H](O)C(C)(C)COP(=O)([O-])OP(=O)([O-])OC[C@H]1O[C@@H](n2cnc3c(N)ncnc32)[C@H](O)[C@@H]1OP(=O)([O-])[O-]
- H2O [water]: CHEBI:15377; formula H2O, charge 0; SMILES O
Reaction SMILES (left to right): CCCCCCCCCCCCCCCC(O)CC(=O)SCCNC(=O)CCNC(=O)[C@H](O)C(C)(C)COP(=O)([O-])OP(=O)([O-])OC[C@H]1O[C@@H](N2C=NC3=C2N=CN=C3N)[C@H](O)[C@@H]1OP(=O)([O-])[O-]>>CCCCCCCCCCCCCCC/C=C/C(=O)SCCNC(=O)CCNC(=O)[C@H](O)C(C)(C)COP(=O)([O-])OP(=O)([O-])OC[C@H]1O[C@@H](N2C=NC3=C2N=CN=C3N)[C@H](O)[C@@H]1OP(=O)([O-])[O-].[H]O[H]
Status: approved, chemically balanced.
Gene Ontology function: GO:0018812 3-hydroxyacyl-CoA dehydratase activity
Specific form of: a 3-hydroxy-fatty acyl-CoA = a (2E)-enoyl-CoA + H2O (RHEA:33767)
